MNXR196436: reaction in the MetaNetX namespace

Reaction: 2 3,5-Dihydroxy-1,4-naphthoquinone + 2 H(+) + 2 H2O = 2 naphthalene-1,2,4,8-tetrol + O2
Mass and charge balanced.

The same reaction in each source database:
- ModelSEED rxn47342: O2 + 2 3,5-dihydroxy-1,4-naphthoquinol = 2 H2O + 2 H+ + 2 3,5-Dihydroxy-1,4-naphthoquinone
